# lipoxygenase
KEGG ortholog K00454
Symbol: LOX2S
EC: 1.13.11.12

[Reactions catalysed]
* Linoleate + Oxygen <=> (9Z,11E)-(13S)-13-Hydroperoxyoctadeca-9,11-dienoic acid (R03626)
* (9Z,12Z,15Z)-Octadecatrienoic acid + Oxygen <=> 9(S)-HPOT (R07864)
* (9Z,12Z,15Z)-Octadecatrienoic acid + Oxygen <=> 13(S)-HPOT (R07869)

[Pathways]
* Linoleic acid metabolism (map00591)
* alpha-Linolenic acid metabolism (map00592)
* Metabolic pathways (map01100)
* Biosynthesis of secondary metabolites (map01110)

[Modules]
* Jasmonic acid biosynthesis (M00113)

[Functional classification]
* Enzymes > 1. Oxidoreductases > 1.13  Acting on single donors with incorporation of molecular oxygen (oxygenases) > 1.13.11  With incorporation of two atoms of oxygen > 1.13.11.12  linoleate 13S-lipoxygenase

[Genes in model organisms]
* Arabidopsis thaliana (thale cress): LOX3, LOX6, LOX4, LOX2
* Oryza sativa japonica (Japanese rice): 4328603, LOX2, 4338358, CM-LOX1, CM-LOX2, 4352505, 4352509, 9267158

[Cross-references]
* GO: 0016165

[References]
* Royo J et al. Characterization of three potato lipoxygenases with distinct enzymatic activities and different organ-specific and wound-regulated expression patterns. J Biol Chem 271:21012-9 (1996) PMID:8702864
